MNXR192874: reaction in the MetaNetX namespace

Reaction: myristoyl-D-asparaginyl-butan-2-aminyl-malonyl-[ClbC polyketide synthase] + S-adenosyl-L-methionyl-[ClbH non-ribosomal peptide synthase] = myristoyl-D-asparaginyl-butan-2-aminyl-malonyl-SAM-[ClbH non-ribosomal peptide synthase] + a holo [ClbB polyketide synthase] + H(+)
Mass and charge balanced.
Compounds:
- myristoyl-D-asparaginyl-butan-2-aminyl-malonyl-[ClbC polyketide synthase] (MNXM1134026; metacycM:C14-Asn-Butan-2-aminyl-Malonyl-ClbC-PKS), C39H68N6O13PS*2, charge -1, SMILES [*]N[C@@H](COP(=O)([O-])OCC(C)(C)[C@@H](O)C(=O)NCCC(=O)NCCSC(=O)CC(=O)CC[C@H](C)NC(=O)[C@@H](CC(N)=O)NC(=O)CCCCCCCCCCCCC)C([*])=O
- S-adenosyl-L-methionyl-[ClbH non-ribosomal peptide synthase] (MNXM1134764; metacycM:SAM-ClbH-NRPS), C29H47N9O12PS2*2, charge 1, SMILES [*]N[C@@H](COP(=O)([O-])OCC(C)(C)[C@@H](O)C(=O)NCCC(=O)NCCSC(=O)[C@@H]([NH3+])CC[S@+](C)C[C@H]1O[C@@H](N2C=NC3=C(N)N=CN=C32)[C@H](O)[C@@H]1O)C([*])=O
- myristoyl-D-asparaginyl-butan-2-aminyl-malonyl-SAM-[ClbH non-ribosomal peptide synthase] (MNXM1134027; metacycM:C14-Asn-C4aminyl-Malonyl-Sam-ClbH-NRPS), C54H89N12O17PS2*2, charge 0, SMILES [*]N[C@@H](COP(=O)([O-])OCC(C)(C)[C@@H](O)C(=O)NCCC(=O)NCCSC(=O)[C@H](CC[S@+](C)C[C@H]1O[C@@H](N2C=NC3=C(N)N=CN=C32)[C@H](O)[C@@H]1O)NC(=O)CC(=O)CC[C@H](C)NC(=O)[C@@H](CC(N)=O)NC(=O)CCCCCCCCCCCCC)C([*])=O
- a holo [ClbB polyketide synthase] (MNXM1134222; metacycM:ClbB-PKS), C14H25N3O8PS*2, charge -1, SMILES [*]N[C@@H](COP(=O)([O-])OCC(C)(C)[C@@H](O)C(=O)NCCC(=O)NCCS)C([*])=O
- H(+) (MNXM1; mnx:PROTON), H, charge 1, SMILES [H+]

The same reaction in each source database:
- MetaCyc RXN-21112: myristoyl-D-asparaginyl-butan-2-aminyl-malonyl-[ClbC polyketide synthase] + S-adenosyl-L-methionyl-[ClbH non-ribosomal peptide synthase] => myristoyl-D-asparaginyl-butan-2-aminyl-malonyl-SAM-[ClbH non-ribosomal peptide synthase] + a holo [ClbB polyketide synthase] + H+
